# FBXO31 (F-box protein 31)

Organism: Homo sapiens
Source: PhosphoSitePlus regulatory sites

Modified sites with a known effect (3):
- S33 phosphorylation: AETAAADsEPDTDPE | function: protein degradation; ubiquitination | PMID 29343641
- S278 phosphorylation: LMKFIYTsQYDNCLT | function: molecular association, regulation; protein stabilization | protein binding: CDH1 (disrupted); CDC20 (disrupted) | PMID 19412162; 29343641
- K330 ubiquitylation: GRRARGTkITGDPNI | domain Cyclin_D1_bind | function: protein degradation; molecular association, regulation; ubiquitination; enzymatic activity, induced | protein binding: CCND1 (induced); CCND3 (induced); CCND2 (induced) | note: promotes cyclinD1 degradation not affected by ERK2-mediated phosphorylation | PMID 29279382

Protein type: Cell cycle regulation; UBIQUITIN LIGASE; Ubiquitin conjugating system; Ubiquitin ligase
UniProt: Q5XUX0
